Tmem229b: innate immunity interactions
Curated in InnateDB. Organism: Mus musculus.

Tmem229b interacts with Irf8 (physical association; Tmem229b dna). chromatin immunoprecipitation array, macrophage, ascites, PMID 21731497